Pathway figure: Schematic overview of the pathway linking IMMP2L to senescence
Paper: Author Correction: IMMP2L: a mitochondrial protease suppressing cellular senescence. Valentina Sica, et al. Cell Res. 2018 Jul;28(7):782-782. PMC6028640, F1
Text mining of the figure suggests these Homo sapiens genes: IMMP2L, SERPINB4, GPD2

Caption: Schematic overview of the pathway linking IMMP2L to senescence. Inactivation or inhibition of IMMP2L causes the inhibition of the expression and function of GPD2, thereby inducing metabolic reprogramming of the cell. Suppression of IMMP2L also leads to the selective inactivation of the pro-death function of AIF. Together, these alterations cause cellular senescence. The molecular links to the upregulation of CDK inhibitors and the SASP remain to be established. Please ignore this correction and DO NOT add the period
